Left side:
- (-)-casbene [(−)-casbene]: CHEBI:157595; formula C20H32, charge 0; SMILES C/C1=C\CC/C(C)=C/[C@@H]2[C@H](CC/C(C)=C/CC1)C2(C)C
- reduced [NADPH--hemoprotein reductase]: GENERIC:11964; reactive part FMNH2 (CHEBI:57618)
- O2 [dioxygen]: CHEBI:15379; formula O2, charge 0; SMILES O=O
Right side:
- 4-hydroxycasbene: CHEBI:156578; formula C20H32O, charge 0; SMILES C/C1=C\CC(O)/C(C)=C/[C@@H]2[C@H](CC/C(C)=C/CC1)C2(C)C
- oxidized [NADPH--hemoprotein reductase]: GENERIC:11965; reactive part FMN (CHEBI:58210)
- H2O [water]: CHEBI:15377; formula H2O, charge 0; SMILES O
- H(+) [hydron]: CHEBI:15378; formula H, charge 1; SMILES [H+]
Reaction SMILES (left to right): [H][C@@]12/C=C(\C)CC/C=C(\C)CC/C=C(\C)CC[C@]1([H])C2(C)C.CC1=C(C)C=C2C(=C1)NC1=C(NC(=O)NC1=O)N2C[C@H](O)[C@H](O)[C@H](O)COP(=O)([O-])[O-].O=O>>[H][C@@]12/C=C(\C)C(O)C/C=C(\C)CC/C=C(\C)CC[C@]1([H])C2(C)C.CC1=C(C)C=C2C(=C1)/N=C1/C(=O)[N-]C(=O)N=C1N2C[C@H](O)[C@H](O)[C@H](O)COP(=O)([O-])[O-].[H]O[H].[H+]
Status: approved, chemically balanced.

Enzymes curated in Swiss-Prot (1 proteins, 1 organisms):
- Euphorbia lathyris (Caper spurge): CYP726A27, Cytochrome P450 726A27 (A0A161GJD5; physiological direction left-to-right; experimental; PMID:27506796)

Literature: PMID:27506796

These participants make up RHEA:65588: (-)-casbene + reduced [NADPH--hemoprotein reductase] + O2 = 4-hydroxycasbene + oxidized [NADPH--hemoprotein reductase] + H2O + H(+)
